# teichoic acid transport system ATP-binding protein
KEGG ortholog K09693
Symbol: tagH
EC: 7.5.2.4

Pathways:
* ABC transporters (map02010)

Functional classification:
* KEGG Orthology (KO) > Brite Hierarchies > Protein families: signaling and cellular processes > Transporters
* Enzymes > 7. Translocases > 7.5  Catalysing the translocation of carbohydrates and their derivatives > 7.5.2  Linked to the hydrolysis of a nucleoside triphosphate > 7.5.2.4  ABC-type teichoic-acid transporter
* Transporters > ABC transporters, prokaryotic type > ABC-2 type and other transporters > Teichoic acid transporter

Genes in model organisms:
* Bacillus subtilis subsp. subtilis 168: tagH

Cross-references:
* COG: COG1134
* GO: 0015438
* TC: 3.A.1.104

References:
* Paulsen IT et al. Computer-based analyses of the protein constituents of transport systems catalysing export of complex carbohydrates in bacteria. Microbiology 143 ( Pt 8):2685-99 (1997) PMID:9274022
* Saier MH Jr et al. Evolutionary origins of multidrug and drug-specific efflux pumps in bacteria. FASEB J 12:265-74 (1998) PMID:9506471
* Lazarevic V and Karamata D. The tagGH operon of Bacillus subtilis 168 encodes a two-component ABC transporter involved in the metabolism of two wall teichoic acids. Mol Microbiol 16:345-55 (1995) PMID:7565096
